Thiobarbituric Acid Reactive Substances
Mesocricetus auratus, Comparative Toxicogenomics Database, MeSH D017392

Effects on cell and tissue processes:
- [9,10-Dimethyl-1,2-benzanthracene affects lipid catabolic process] which results in increased abundance of Thiobarbituric Acid Reactive Substances, in Plasma (PMID 33347680, 35243731)
- [9,10-Dimethyl-1,2-benzanthracene affects lipid catabolic process] which results in increased abundance of Thiobarbituric Acid Reactive Substances, in Cheek (PMID 33347680)
- Cisplatin inhibits the reaction [[9,10-Dimethyl-1,2-benzanthracene affects lipid catabolic process] which results in decreased abundance of Thiobarbituric Acid Reactive Substances], in Mouth Mucosa (PMID 35243731)
- gingerol inhibits the reaction [[9,10-Dimethyl-1,2-benzanthracene affects lipid catabolic process] which results in increased abundance of Thiobarbituric Acid Reactive Substances], in Plasma (PMID 33347680)
- gingerol inhibits the reaction [[9,10-Dimethyl-1,2-benzanthracene affects lipid catabolic process] which results in increased abundance of Thiobarbituric Acid Reactive Substances], in Cheek (PMID 33347680)
- nerolidol inhibits the reaction [[9,10-Dimethyl-1,2-benzanthracene affects lipid catabolic process] which results in decreased abundance of Thiobarbituric Acid Reactive Substances], in Mouth Mucosa (PMID 35243731)
- nerolidol inhibits the reaction [[9,10-Dimethyl-1,2-benzanthracene affects lipid catabolic process] which results in increased abundance of Thiobarbituric Acid Reactive Substances], in Plasma (PMID 35243731)
- [9,10-Dimethyl-1,2-benzanthracene results in decreased lipid oxidation] which results in decreased abundance of Thiobarbituric Acid Reactive Substances, in Cheek, Mouth Mucosa (PMID 21801490)
- [9,10-Dimethyl-1,2-benzanthracene results in decreased lipid oxidation] which results in decreased abundance of Thiobarbituric Acid Reactive Substances, in Cheek (PMID 37840363)
- [9,10-Dimethyl-1,2-benzanthracene results in increased lipid oxidation] which results in increased abundance of Thiobarbituric Acid Reactive Substances, in Plasma (PMID 21801490, 37840363)
- [[Coconut Oil co-treated with Cholesterol, Dietary co-treated with Cholic Acid] results in increased lipid oxidation] which results in increased abundance of Thiobarbituric Acid Reactive Substances, in Liver (PMID 25381951, 26004525)
- [[Coconut Oil co-treated with Cholesterol, Dietary co-treated with Cholic Acid] results in increased lipid oxidation] which results in increased abundance of Thiobarbituric Acid Reactive Substances, in Heart (PMID 25381951, 26004525)
- [[Coconut Oil co-treated with Cholesterol, Dietary co-treated with Cholic Acid] results in increased lipid oxidation] which results in increased abundance of Thiobarbituric Acid Reactive Substances, in Aorta (PMID 25381951, 26004525)
- geraniol inhibits the reaction [[9,10-Dimethyl-1,2-benzanthracene results in decreased lipid oxidation] which results in decreased abundance of Thiobarbituric Acid Reactive Substances], in Cheek, Mouth Mucosa (PMID 21801490)
- geraniol inhibits the reaction [[9,10-Dimethyl-1,2-benzanthracene results in increased lipid oxidation] which results in increased abundance of Thiobarbituric Acid Reactive Substances], in Plasma (PMID 21801490)
- geraniol inhibits the reaction [[[Coconut Oil co-treated with Cholesterol, Dietary co-treated with Cholic Acid] results in increased lipid oxidation] which results in increased abundance of Thiobarbituric Acid Reactive Substances], in Liver (PMID 25381951, 26004525)
- geraniol inhibits the reaction [[[Coconut Oil co-treated with Cholesterol, Dietary co-treated with Cholic Acid] results in increased lipid oxidation] which results in increased abundance of Thiobarbituric Acid Reactive Substances], in Heart (PMID 25381951, 26004525)
- geraniol inhibits the reaction [[[Coconut Oil co-treated with Cholesterol, Dietary co-treated with Cholic Acid] results in increased lipid oxidation] which results in increased abundance of Thiobarbituric Acid Reactive Substances], in Aorta (PMID 25381951, 26004525)
- usnic acid inhibits the reaction [[9,10-Dimethyl-1,2-benzanthracene results in decreased lipid oxidation] which results in decreased abundance of Thiobarbituric Acid Reactive Substances], in Cheek (PMID 37840363)
- usnic acid inhibits the reaction [[9,10-Dimethyl-1,2-benzanthracene results in increased lipid oxidation] which results in increased abundance of Thiobarbituric Acid Reactive Substances], in Plasma (PMID 37840363)
